MNXR184617: reaction in the MetaNetX namespace

Reaction: DNA-deoxycytidine-thymidine-dimer (MNXM1091481) + hn (MNXM162292) = DNA-thymidines (MNXM1101053) + DNA-Cytosines (MNXM511576)
Not balanced or not checked.
Compounds:
- DNA-deoxycytidine-thymidine-dimer (MNXM1091481; seedM:cpd37210), C19H23N5O21P4*4, charge -4, SMILES [*]OP(=O)([O-])OC[C@H]1O[C@@H](N2C(=O)N=C(N)C3C2[C@]2(C)C(=O)NC(=O)N([C@H]4C[C@H](OP(=O)([O-])O[*])[C@@H](COP(=O)([O-])O[*])O4)C32)C[C@@H]1OP(=O)([O-])O[*]
- hn (MNXM162292; keggC:C00205)
- DNA-thymidines (MNXM1101053; seedM:cpd36625), C10H12N2O11P2*2, charge -2, SMILES [*]OP(=O)([O-])OC[C@H]1O[C@@H](N2C=C(C)C(=O)NC2=O)C[C@@H]1OP(=O)([O-])O[*]
- DNA-Cytosines (MNXM511576; seedM:cpd26892), C9H11N3O10P2*2, charge -2, SMILES [*]OP(=O)([O-])OC[C@H]1O[C@@H](N2C=CC(N)=NC2=O)C[C@@H]1OP(=O)([O-])O[*]

The same reaction in each source database:
- ModelSEED rxn42450: hn + DNA-deoxycytidine-thymidine-dimer = DNA-Cytosines + DNA-thymidines
